Reaction: malonyl-CoA:benzoyl-CoA malonyltransferase (cyclizing)
KEGG reaction R09621

## Equation
3 Malonyl-CoA + Benzoyl-CoA <=> 4 CoA + 3,5-Dihydroxybiphenyl + 4 CO2

## Compounds
CoA (C00010, C21H36N7O16P3S)
CO2 (C00011, CO2)
Malonyl-CoA (C00083, C24H38N7O19P3S)
Benzoyl-CoA (C00512, C28H40N7O17P3S)
3,5-Dihydroxybiphenyl (C19750, C12H10O2)

## Substrate-product pairs
CoA / Malonyl-CoA (RC00004)
CoA / Benzoyl-CoA (RC00004)

## Enzymes
3,5-dihydroxybiphenyl synthase (EC 2.3.1.177)

## Comment
multi-step reaction

## Cross-references
RHEA: 22295
